One subsystem of OptFlux repository model iCce806, a genome-scale metabolic model of an organism that the file does not name: 4 reactions and 4 genes.

1. L lactate dehydrogenase 2 Hydroxybutanoic acid, EC 1.1.1.27
   2 Hydroxybutyrate + NAD+ <=> 2 Oxobutanoate + H+ + Nicotinamide adenine dinucleotide reduced  (cytosol)
   Genes: cce_5187

2. acetyl CoA synthase propionate, EC 6.2.1.1
   ATP + CoA + Propionate => AMP + Propanoyl CoA + Diphosphate  (cytosol)
   Genes: cce_2016

3. Phosphate_acetyltransferase
   Phosphate + Propanoyl CoA => CoA + Propanoyl phosphate  (cytosol)
   Genes: cce_3096

4. Propionate_kinase
   ADP + Propanoyl phosphate <=> ATP + Propionate  (cytosol)
   Genes: cce_0800

Subsystem: Propanoate Metabolism